Reaction pattern (SMIRKS) and its reactant and product patterns
[#6:4]\[#6:1]@=[#7:2]\[#6:5]
[#6:4]-[#6:1]=O.[#6:5]-[#7:2]

Rule primary Imine + cyclic Imine > Aldehyde + Ketone + Amine: [#6:4]\[#6:1]@=[#7:2]\[#6:5]>>[#6:4]-[#6:1]=O.[#6:5]-[#7:2]